MYL9
Organism: Homo sapiens
Identifier: P24844
Protein name: Myosin regulatory light polypeptide 9

Regulation collected from pathway and interaction resources:
1. CIT (Citron Rho-interacting kinase) activates MYL9 [HPRD, PhosphoSite, Reactome, SIGNOR, iPTMnet, phosphoELM; PMID 10514500, 12563012, 12802051, 15056655, 15231868, 17494752, 17924679, 18079119, 18835557, 18854160, 22136066, 24048523, 25068972, 26169356, 28361970, 31834925, 21457715]
2. PAK1 (Serine/threonine-protein kinase PAK 1) acts on MYL9 [HPRD, PhosphoSite, Reactome, iPTMnet, phosphoELM; PMID 10092231, 10704379, 11673466, 12081505, 15695393, 17895359, 21336303, 22137581, 24610576, 26152729, 34532864, 3839510]
3. MYLK (Myosin light chain kinase, smooth muscle) activates MYL9 [HPRD, PhosphoSite, REACH, SIGNOR, Sparser, Wang, dbPTM, iPTMnet, phosphoELM; PMID 19851336, 26334100, 27643564, 27735862, 29567090, 11942626, 17287340, 18669648, 21457715]
4. DAPK3 (Death-associated protein kinase 3) activates MYL9 [HPRD, PhosphoPoint, PhosphoSite, SIGNOR, SPIKE, Sparser, iPTMnet, phosphoELM; PMID 10047984, 10356987, 15096528, 2526655, 89323116, 19851336, 24983477, 11384979]
5. EGFR (Epidermal growth factor receptor) acts on MYL9 [BEL-Large-Corpus, NetworKIN, PhosphoPoint, PhosphoSite, iPTMnet, phosphoELM; PMID 17570479, 8578591, 96108162, 15212693]
6. MYLK3 (Myosin light chain kinase 3) activates MYL9 [Wang, dbPTM; PMID 11942626, 17287340, 18669648, 21457715]
7. PAK2 (Serine/threonine-protein kinase PAK 2) acts on MYL9 [HPRD, PhosphoSite, Reactome, iPTMnet, phosphoELM; PMID 10047984, 10356987, 2526655, 89323116]
8. CDC42BPA (Serine/threonine-protein kinase MRCK alpha) activates MYL9 [HPRD, PhosphoSite, SIGNOR, Wang, iPTMnet, phosphoELM; PMID 11283256, 19851336]
9. PRKCA (Protein kinase C alpha type) inhibits MYL9 [NetworKIN, PhosphoSite, SIGNOR, iPTMnet; PMID 17570479, 22136066]
10. ROCK1 (Rho-associated protein kinase 1) activates MYL9 [HPRD, KEGG, KEGG-MEDICUS, PhosphoSite, SIGNOR, Wang, iPTMnet, phosphoELM; PMID 21457715, 8702756]
11. ROCK2 (Rho-associated protein kinase 2) activates MYL9 [KEGG-MEDICUS, REACH, SIGNOR, Wang, iPTMnet; PMID 27573465, 8702756]
12. AURKB (Aurora kinase B) acts on MYL9 [phosphoELM; PMID 11098131]
13. Signalling regulators without a cited paper, each acts on MYL9: CAMK1 [HPRD, PhosphoSite, iPTMnet, phosphoELM]; CDC42BPB [iPTMnet]; DAPK1 [PhosphoSite]
14. Signalling regulators without a cited paper, each activates (majority of sources) or inhibits MYL9: CD163 [KEGG]; PPP1R12A [KEGG, Wang]
15. Signalling regulators without a cited paper, each activates MYL9: MYLK2 [Wang]; MYLK4 [KEGG]
16. Signalling regulators without a cited paper, each inhibits MYL9: PPP1CA, PPP1CB, PPP1CC [Wang]
17. RUNX1 (Runt-related transcription factor 1) induces transcription of MYL9 [ExTRI, NTNU.Curated, Pavlidis2021, TRRUST, DoRothEA confidence D; PMID 20876458, 22898599]
18. FOSB+JUN complex induces transcription of MYL9 [ExTRI, NTNU.Curated; PMID 20551518]
19. FOSB+JUNB complex induces transcription of MYL9 [ExTRI, NTNU.Curated; PMID 20551518]
20. FOSB+JUND complex induces transcription of MYL9 [ExTRI, NTNU.Curated; PMID 20551518]
21. FOSL1+JUN complex induces transcription of MYL9 [ExTRI, NTNU.Curated; PMID 20551518]
22. FOSL1+JUNB complex induces transcription of MYL9 [ExTRI, NTNU.Curated; PMID 20551518]
23. FOSL1+JUND complex induces transcription of MYL9 [ExTRI, NTNU.Curated; PMID 20551518]
24. FOSL2+JUN complex induces transcription of MYL9 [ExTRI, NTNU.Curated; PMID 20551518]
25. FOSL2+JUNB complex induces transcription of MYL9 [ExTRI, NTNU.Curated; PMID 20551518]
26. FOSL2+JUND complex induces transcription of MYL9 [ExTRI, NTNU.Curated; PMID 20551518]
27. FOS+JUN complex induces transcription of MYL9 [ExTRI, NTNU.Curated; PMID 20551518]
28. FOS+JUNB complex induces transcription of MYL9 [ExTRI, NTNU.Curated; PMID 20551518]
29. FOS+JUND complex induces transcription of MYL9 [ExTRI, NTNU.Curated; PMID 20551518]
30. JUN complex induces transcription of MYL9 [ExTRI, NTNU.Curated; PMID 20551518]
31. JUN (Transcription factor Jun) induces transcription of MYL9 [NTNU.Curated; PMID 20551518]
32. JUNB (Transcription factor JunB) induces transcription of MYL9 [ExTRI, NTNU.Curated; PMID 20551518]
33. JUNB complex induces transcription of MYL9 [ExTRI, NTNU.Curated; PMID 20551518]
34. JUNB+JUND complex induces transcription of MYL9 [ExTRI, NTNU.Curated; PMID 20551518]
35. JUND complex induces transcription of MYL9 [ExTRI, NTNU.Curated; PMID 20551518]
36. JUN+JUNB complex induces transcription of MYL9 [ExTRI, NTNU.Curated; PMID 20551518]
37. JUN+JUND complex induces transcription of MYL9 [ExTRI, NTNU.Curated; PMID 20551518]
38. MAL (Myelin and lymphocyte protein) regulates transcription of MYL9 [TRRUST; PMID 19724058]
39. SRF (Serum response factor) induces transcription of MYL9 [ARACNe-GTEx, HOCOMOCO, TRRUST, DoRothEA confidence B; PMID 19724058]
40. hsa-miR-223-3p targets the mRNA of MYL9 [miRTarBase; PMID 27121304]
41. hsa-miR-663a targets the mRNA of MYL9 [miRTarBase; PMID 24014830]
42. Phosphorylation at Ser2 by PRKCA [KEA, PhosphoSite, SIGNOR; PMID 17570479, 22136066]
43. Phosphorylation at Ser3 by PRKCA [PhosphoSite, SIGNOR; PMID 22136066]
44. Phosphorylation at Thr10 by PRKCA [KEA, PhosphoSite, SIGNOR; PMID 17570479, 22136066]
45. Phosphorylation at Thr19 by MYLK3 [HPRD, PhosphoSite, REACH, SIGNOR, Sparser, dbPTM, phosphoELM; PMID 19851336, 26334100, 27643564, 29567090, 11942626, 17287340, 18669648, 21457715]; MYLK [HPRD, PhosphoSite, REACH, SIGNOR, Sparser, dbPTM, phosphoELM; PMID 19851336, 26334100, 27643564, 29567090, 11942626, 17287340, 18669648, 21457715]; DAPK3 [HPRD, KEA, PhosphoSite, SIGNOR, Sparser, phosphoELM; PMID 15096528, 2526655, 89323116, 19851336, 24983477]; ROCK2 [PhosphoSite, REACH, SIGNOR; PMID 27573465, 8702756]; CIT [HPRD, PhosphoSite, Reactome, SIGNOR, phosphoELM; PMID 21457715]; CDC42BPA [SIGNOR; PMID 19851336]; ROCK1 [PhosphoSite, SIGNOR; PMID 21457715]
46. Phosphorylation at Ser20 by DAPK3 [HPRD, KEA, PhosphoSite, SIGNOR, Sparser, phosphoELM; PMID 10047984, 10356987, 2526655, 89323116, 19851336, 24983477]; PAK2 [HPRD, KEA, PhosphoSite, phosphoELM; PMID 10047984, 10356987, 2526655, 89323116]; MYLK [HPRD, PhosphoSite, SIGNOR, Sparser, phosphoELM; PMID 19851336, 26334100, 27643564, 27735862]; ROCK1 [HPRD, PhosphoSite, SIGNOR, phosphoELM; PMID 21457715, 8702756]; CIT [HPRD, PhosphoSite, Reactome, SIGNOR, phosphoELM; PMID 21457715]; ROCK2 [SIGNOR; PMID 8702756]; CDC42BPA [HPRD, PhosphoSite, SIGNOR, phosphoELM; PMID 19851336]; AURKB [KEA; PMID 11098131]; PRKCA [PhosphoSite]; CAMK1 [HPRD, PhosphoSite, phosphoELM]; DAPK1 [PhosphoSite]; PAK1 [HPRD, PhosphoSite, Reactome, phosphoELM]
47. Phosphorylation at Tyr143 by EGFR [BEL-Large-Corpus, KEA, PhosphoSite, phosphoELM; PMID 8578591, 96108162, 15212693]
48. Phosphorylation at Tyr156 by EGFR [BEL-Large-Corpus, KEA, PhosphoSite, phosphoELM; PMID 8578591, 96108162, 15212693]
49. Binding partners, no direction known: MYH6 [KEGG, Wang]; MYH9 [HINT, HPRD, SPIKE, Wang; PMID 35271311, 16169070]

Intercellular roles and location: intracellular, ligand, secreted
NetPath pathways: Tumor necrosis factor (TNF) alpha